MNXR194879: reaction in the MetaNetX namespace

Reaction: GDP (MNXM1103285) + Rab1b-GTP (MNXM1137248) = GTP (MNXM1103553) + Rab1b-GDP (MNXM1137245)
Not balanced or not checked.
Compounds:
- GDP (MNXM1103285; chebi:58189), C10H12N5O11P2, charge -3, SMILES NC1=NC2=C(N=CN2[C@@H]2O[C@H](COP(=O)([O-])OP(=O)([O-])[O-])[C@@H](O)[C@H]2O)C(=O)N1
- Rab1b-GTP (MNXM1137248; sabiorkM:31570)
- GTP (MNXM1103553; chebi:37565), C10H12N5O14P3, charge -4, SMILES NC1=NC2=C(N=CN2[C@@H]2O[C@H](COP(=O)([O-])OP(=O)([O-])OP(=O)([O-])[O-])[C@@H](O)[C@H]2O)C(=O)N1
- Rab1b-GDP (MNXM1137245; sabiorkM:31567)

The same reaction in each source database:
- SABIO-RK 15437: GTP + Rab1b-GDP = GDP + Rab1b-GTP
